Casini2022 - Methanothermobacter marburgensis Marburg (BioModels MODEL2211290003): Biotin biosynthesis
Organism: Methanothermobacter marburgensis str. Marburg
6 reactions and 4 genes.

- Acetyl-CoA + H2O + 2-Oxosuberate; 2-Oxooctanedionic acid, ?-ketosuberate => D-Glycerate, Glycerate, (R)-Glycerate, Glyceric acid + Pimeloyl-CoA in the cytosol. Pimeloyl-CoA synthesis (with glycerate) GAPFILLED, no gene assigned.
- L-Alanine + Intracellular proton, H+_c + Pimeloyl-CoA <=> 8-Amino-7-oxononanoate + CO2 + Coenzyme A, CoA-SH in the cytosol. 8-amino-7-oxononanoate synthase (GAP FILLED) (EC 2.3.1.47), no gene assigned.
- 8-Amino-7-oxononanoate + S-Adenosyl-L-methionine, SAM <=> S-Adenosyl-4-methylthio-2-oxobutanoate + 7,8-Diaminononanoate in the cytosol. BioA: Adenosylmethionine-8-amino-7-oxononanoate transaminase (EC 2.6.1.62), encoded by ISG34_08485.
- ATP + CO2 + 7,8-Diaminononanoate => ADP + Dethiobiotin + 3 Intracellular proton, H+_c + Phosphate in the cytosol. BioD: Dethiobiotin synthase (EC 6.3.3.3), encoded by ISG34_04815.
- 2 S-Adenosyl-L-methionine, SAM + Dethiobiotin + Hydrogen sulfide <=> Biotin, Vitamin H, Coenzyme R + 2 5'-Deoxyadenosine, 5'-da + 2 L-Methionine + Intracellular proton, H+_c in the cytosol. BioB: Biotin Synthase (EC 2.8.1.6), encoded by ISG34_08210.
- ATP + Biotin, Vitamin H, Coenzyme R => Diphosphate + Biotinyl-5'-AMP in the cytosol. BirA: Biotin acetyl CoA carboxylase ligase (EC 6.2.1.11), encoded by ISG34_02420.

Genes: ISG34_08485, ISG34_04815, ISG34_08210, ISG34_02420